Target: WNT6
Organism: Homo sapiens
Identifier: Q9Y6F9
Protein name: Protein Wnt-6

Regulation collected from pathway and interaction resources:
1. DKK1 (Dickkopf-related protein 1) inhibits WNT6 [ACSN, CellChatDB-cofactors; PMID 11448771, 17804805, 22807036]
2. CREB1 (Cyclic AMP-responsive element-binding protein 1) activates WNT6 [SPIKE; PMID 20864035]
3. PORCN (Protein-serine O-palmitoleoyltransferase porcupine) activates WNT6 [CellChatDB-cofactors, HPRD, Wang; PMID 10866835]
4. Signalling regulators without a cited paper, each inhibits WNT6: CER1, SFRP1, SFRP2, SFRP4, SFRP5, WIF1 [CellChatDB-cofactors, CellPhoneDB, Wang]; DKK2, DKK4, DRAXIN, IGFBP4, NOTUM, SERPINF1, SOST, SOSTDC1 [CellChatDB-cofactors]; FRZB [CellChatDB-cofactors, CellPhoneDB]
5. Signalling regulators without a cited paper, each activates WNT6: GLI1, GLI2, GLI3 [Wang]; RSPO1, RSPO2, RSPO3, RSPO4 [CellChatDB-cofactors]
6. FOXA2 (Hepatocyte nuclear factor 3-beta) induces transcription of WNT6 [ExTRI, NTNU.Curated; PMID 22607194]
7. GATA6 (Transcription factor GATA-6) induces transcription of WNT6 [ExTRI, NTNU.Curated; PMID 22607194]
8. hsa-miR-378;hsa-miR-378* targets the mRNA of WNT6 [miRTarBase; PMID 32829178]

Intercellular roles and location: ecm, intracellular, ligand, receptor, secreted
NetPath pathways: Wnt